# sptssa, serine palmitoyltransferase, small subunit A (Danio rerio)

Lipid-related gene in the LIPID MAPS Proteome Database (LMP011925). Gene ID 541337. UniProt Q5BJC1.

Synonyms: wu:fb60h11; zgc:112487
Alternate names: serine palmitoyltransferase small subunit A; ssSPTa; small subunit of serine palmitoyltransferase A
Function: Stimulates the activity of serine palmitoyltransferase (SPT). The composition of the serine palmitoyltransferase (SPT) complex determines the substrate preference (By similarity). {ECO:0000250}.
Pathway: Lipid metabolism; sphingolipid metabolism.
Similarity: Belongs to the SPTSS family. SPTSSA subfamily. {ECO:0000305}.
Subcellular Location: Endoplasmic reticulum membrane {ECO:0000305}; Multi-pass membrane protein {ECO:0000305}.
Subunit: Interacts with sptlc1; the interaction is direct. Component of the serine palmitoyltransferase (SPT) complex (By similarity). {ECO:0000250}.
GO process: sphingolipid metabolic process (IEA)
GO component: integral component of membrane (IEA); serine C-palmitoyltransferase complex (ISS)
Domains: Small subunit of serine palmitoyltransferase-like